Pathway figure: Effectors targeting the crosstalk between SA and JA pathways
Paper: Microbial effectors target multiple steps in the salicylic acid production and signaling pathway. Shigeyuki Tanaka, et al. Front Plant Sci. 2015;6:349. PMC4436567, F3

Caption: Effectors targeting the crosstalk between SA and JA pathways. In this signaling scheme, we restrict the presentation to plant components targeted by virulence effectors. (A) Necrotrophic effector activates the SA pathway while downregulating the JA pathway. B. cinerea uses exopolysaccharide EPS (depicted in pink) to activate SA-mediated defenses through NPR1 and to inhibit JA-mediated defenses including the expression of PI I and PI II. (B) Biotrophic effectors activate the JA pathway and suppress the SA pathway. P. syringae secretes phytotoxin coronatine (COR) to promote SCFCOI1 ubiquitin ligase-dependent degradation of JAZ proteins. JAZ degradation activates MYC2, the transcriptional regulator of JA-responsive genes. MYC2 also induces NAC transcription factors ANAC019, ANAC055, and ANAC072 which are repressors of SA production. P. syringae uses HopZ1a and HopX1 to directly target JAZ proteins to accelerate their degradation, thus inhibiting SA-mediated defenses. Bacterial effectors are indicated in dark yellow. Plant components are indicated by green squares. Solid arrows represent direct activation, dotted arrows indicate indirect activation, and blunt ended arrows indicate inhibition.
